EC 3.4.22.38: cathepsin K (BRENDA) (part 4 of 16)
Reaction: Broad proteolytic activity. With small-molecule substrates and inhibitors, the major determinant of specificity is P2, which is preferably Leu, Met > Phe, and not Arg
Inhibitors (-) in Homo sapiens: tert-butyl [1-([(1S)-1-[(5-furan-2-yl-1,3,4-oxadiazol-2-yl)carbonyl]butyl]carbamoyl)cyclohexyl]carbamate [Palmer 2006]; (2R)-2-[3'-[2-(4-tert-butylpiperazin-1-yl)-1,3-thiazol-4-yl]biphenyl-3-yl]-N-(cyanomethyl)-4-methylpentanamide [Setti 2006]; (2R)-N-(cyanomethyl)-2-[3'-(2-[[3-(dimethylamino)pyrrolidin-1-yl]methyl]-1,3-thiazol-4-yl)biphenyl-3-yl]-4-methylpentanamide [Setti 2006]; (2R)-N-(cyanomethyl)-4-methyl-2-[3'-[2-(piperazin-1-ylmethyl)-1,3-thiazol-4-yl]biphenyl-3-yl]pentanamide [Setti 2006]; (2R)-N-(cyanomethyl)-4-methyl-2-[4'-(4-methylpiperazin-1-yl)biphenyl-3-yl]pentanamide [Setti 2006]; N-(cyanomethyl)-4-methyl-2-[3'-(2-piperazin-1-yl-1,3-thiazol-4-yl)biphenyl-3-yl]pentanamide [Setti 2006]; N-(cyanomethyl)-4-methyl-2-[3'-[2-(4-methylpiperazin-1-yl)-1,3-thiazol-4-yl]biphenyl-3-yl]pentanamide [Setti 2006]; N-(cyanomethyl)-4-methyl-2-[4'-(2-piperazin-1-yl-1,3-thiazol-4-yl)biphenyl-3-yl]pentanamide [Setti 2006]; (1R)-1-benzyl-2-methylpropyl [(1S)-1-formylpentyl]carbamate [Adkison 2006]; (1R)-1-benzyl-2-methylpropyl [(1S)-1-[(E)-[(morpholin-4-ylcarbonyl)hydrazono]methyl]pentyl]carbamate [Adkison 2006]; (1S)-1-methyl-2-phenylethyl [(1S)-1-formylpentyl]carbamate [Adkison 2006]; (1S)-1-methyl-2-phenylethyl [(1S)-1-[(E)-[(morpholin-4-ylcarbonyl)hydrazono]methyl]pentyl]carbamate [Adkison 2006]; 1-benzylcyclopentyl [(1S)-1-formylpentyl]carbamate [Adkison 2006]; 1-benzylcyclopentyl [(1S)-1-[(E)-[(2,3-dihydro-1H-indol-1-ylcarbonyl)hydrazono]methyl]pentyl]carbamate [Adkison 2006]; 1-methylethyl (2E)-2-[(2S)-2-[(tert-butoxycarbonyl)amino]hexylidene]hydrazinecarboxylate [Adkison 2006]; ethyl N-[[(2E)-2-[(2S)-2-[(tert-butoxycarbonyl)amino]hexylidene]hydrazino]carbonyl]-b-alaninate [Adkison 2006]; ethyl N-[[(2E)-2-[(2S)-2-[(tert-butoxycarbonyl)amino]hexylidene]hydrazino]carbonyl]glycinate [Adkison 2006]; methyl [[(2E)-2-[(2S)-2-[(tert-butoxycarbonyl)amino]hexylidene]hydrazino]carbonyl]carbamate [Adkison 2006]; S-(1-methylethyl) (2E)-2-[(2S)-2-[(tert-butoxycarbonyl)amino]hexylidene]hydrazinecarbothioate [Adkison 2006]; tert-butyl [(1S)-1-formylpentyl]carbamate [Adkison 2006]; tert-butyl [(1S)-1-[(E)-(4,5-dihydro-1,3-thiazol-2-ylhydrazono)methyl]pentyl]carbamate [Adkison 2006]; tert-butyl [(1S)-1-[(E)-(carbamimidoylhydrazono)methyl]pentyl]carbamate [Adkison 2006]; tert-butyl [(1S)-1-[(E)-(carbamoylhydrazono)methyl]pentyl]carbamate [Adkison 2006]; tert-butyl [(1S)-1-[(E)-[(2,3-dihydro-1H-indol-1-ylcarbonyl)hydrazono]methyl]pentyl]carbamate [Adkison 2006]
Inhibitors (-) in Homo sapiens: tert-butyl [(1S)-1-[(E)-[(3,4-dihydroisoquinolin-2(1H)-ylcarbonyl)hydrazono]methyl]pentyl]carbamate [Adkison 2006]; tert-butyl [(1S)-1-[(E)-[(3,4-dihydroquinolin-1(2H)-ylcarbonyl)hydrazono]methyl]pentyl]carbamate [Adkison 2006]; tert-butyl [(1S)-1-[(E)-[(3-methylbutanoyl)hydrazono]methyl]pentyl]carbamate [Adkison 2006]; tert-butyl [(1S)-1-[(E)-[(benzylcarbamoyl)hydrazono]methyl]pentyl]carbamate [Adkison 2006]; tert-butyl [(1S)-1-[(E)-[(diethylcarbamoyl)hydrazono]methyl]pentyl]carbamate [Adkison 2006]; tert-butyl [(1S)-1-[(E)-[(dimethylcarbamoyl)hydrazono]methyl]pentyl]carbamate [Adkison 2006]; tert-butyl [(1S)-1-[(E)-[(dimethylsulfamoyl)hydrazono]methyl]pentyl]carbamate [Adkison 2006]; tert-butyl [(1S)-1-[(E)-[(ethylcarbamoyl)hydrazono]methyl]pentyl]carbamate [Adkison 2006]; tert-butyl [(1S)-1-[(E)-[(methylcarbamoyl)hydrazono]methyl]pentyl]carbamate [Adkison 2006]; tert-butyl [(1S)-1-[(E)-[(morpholin-4-ylcarbonyl)hydrazono]methyl]pentyl]carbamate [Adkison 2006]; tert-butyl [(1S)-1-[(E)-[(phenylcarbamoyl)hydrazono]methyl]pentyl]carbamate [Adkison 2006]; tert-butyl [(1S)-1-[(E)-[(phenylcarbonyl)hydrazono]methyl]pentyl]carbamate [Adkison 2006]; tert-butyl [(1S)-1-[(E)-[(piperidin-1-ylcarbonyl)hydrazono]methyl]pentyl]carbamate [Adkison 2006]; tert-butyl [(1S)-1-[(E)-[(pyrrolidin-1-ylcarbonyl)hydrazono]methyl]pentyl]carbamate [Adkison 2006]; tert-butyl [(1S)-1-[(E)-[(tert-butylcarbamoyl)hydrazono]methyl]pentyl]carbamate [Adkison 2006]; tert-butyl [(1S)-1-[(E)-[(trifluoroacetyl)hydrazono]methyl]pentyl]carbamate [Adkison 2006]; tert-butyl [(1S)-1-[(E)-[methyl[(2-phenylethyl)carbamoyl]hydrazono]methyl]pentyl]carbamate [Adkison 2006]; tert-butyl [(1S)-1-[(E)-[methyl[methyl(2-phenylethyl)carbamoyl]hydrazono]methyl]pentyl]carbamate [Adkison 2006]; tert-butyl [(1S)-1-[(E)-[[(1-methylethyl)carbamothioyl]hydrazono]methyl]pentyl]carbamate [Adkison 2006]; tert-butyl [(1S)-1-[(E)-[[(1-methylethyl)carbamoyl]hydrazono]methyl]pentyl]carbamate [Adkison 2006]; tert-butyl [(1S)-1-[(E)-[[(2-phenylethyl)carbamoyl]hydrazono]methyl]pentyl]carbamate [Adkison 2006]; tert-butyl [(1S)-1-[(E)-[[(morpholin-4-ylcarbonyl)oxy]imino]methyl]pentyl]carbamate [Adkison 2006]; tert-butyl [(1S)-1-[(E)-[[methyl(2-phenylethyl)carbamoyl]hydrazono]methyl]pentyl]carbamate [Adkison 2006]; (1S)-1-[(5,6-dichloro-1H-benzimidazol-1-yl)methyl]-2,2-dimethylpropyl [(1S)-1-methyl-2-oxo-3-[(pyridin-2-ylsulfonyl)amino]propyl]carbamate [Barrett 2007]; (1S)-1-[(5,6-dichloro-1H-benzimidazol-1-yl)methyl]-2,2-dimethylpropyl [(1S)-1-[[(pyridin-2-ylsulfonyl)amino]acetyl]pentyl]carbamate [Barrett 2007]
Inhibitors (-) in Homo sapiens: (1S)-2,2-dimethyl-1-([3-[4-(trifluoromethyl)phenyl]-1H-pyrazol-1-yl]methyl)propyl [(1S)-1-([[(6-fluoropyridin-2-yl)carbonyl]amino]acetyl)pentyl]carbamate [Barrett 2007]; (1S)-2,2-dimethyl-1-([3-[4-(trifluoromethyl)phenyl]-1H-pyrazol-1-yl]methyl)propyl [(1S)-1-methyl-2-oxo-3-[(pyridin-2-ylsulfonyl)amino]propyl]carbamate [Barrett 2007]; (1S)-2,2-dimethyl-1-([3-[4-(trifluoromethyl)phenyl]-1H-pyrazol-1-yl]methyl)propyl [(1S)-1-[oxo(1H-pyrazol-5-ylamino)acetyl]pentyl]carbamate [Barrett 2007]; (1S)-2,2-dimethyl-1-([3-[4-(trifluoromethyl)phenyl]-1H-pyrazol-1-yl]methyl)propyl [(1S)-1-[[(morpholin-4-ylcarbonyl)amino]acetyl]pentyl]carbamate [Barrett 2007]; (1S)-2,2-dimethyl-1-([3-[4-(trifluoromethyl)phenyl]-1H-pyrazol-1-yl]methyl)propyl [(1S)-1-[[(pyridin-2-ylsulfonyl)amino]acetyl]pentyl]carbamate [Barrett 2007]; (1S)-2,2-dimethyl-1-([3-[4-(trifluoromethyl)phenyl]-1H-pyrazol-1-yl]methyl)propyl [2-oxo-3-[(pyridin-2-ylsulfonyl)amino]propyl]carbamate [Barrett 2007]; (1S)-2,2-dimethyl-1-([4-[4-(trifluoromethyl)phenyl]-1H-imidazol-1-yl]methyl)propyl [(1S)-1-[[(pyridin-2-ylsulfonyl)amino]acetyl]pentyl]carbamate [Barrett 2007]; (1S)-2,2-dimethyl-1-([4-[4-(trifluoromethyl)phenyl]-1H-pyrazol-1-yl]methyl)propyl [(1S)-1-[[(pyridin-2-ylsulfonyl)amino]acetyl]pentyl]carbamate [Barrett 2007]; (1S)-2,2-dimethyl-1-[(3-pyridin-3-yl-1H-pyrazol-1-yl)methyl]propyl [(1S)-1-[[(pyridin-2-ylsulfonyl)amino]acetyl]pentyl]carbamate [Barrett 2007]; (1S)-2,2-dimethyl-1-[(3-pyridin-4-yl-1H-pyrazol-1-yl)methyl]propyl [(1S)-1-[[(pyridin-2-ylsulfonyl)amino]acetyl]pentyl]carbamate [Barrett 2007]; (1S)-2,2-dimethyl-1-[[3-(trifluoromethyl)-1H-pyrazol-1-yl]methyl]propyl [(1S)-1-methyl-2-oxo-3-[(pyridin-2-ylsulfonyl)amino]propyl]carbamate [Barrett 2007]; (1S)-2,2-dimethyl-1-[[3-(trifluoromethyl)-1H-pyrazol-1-yl]methyl]propyl [(1S)-1-[[(pyridin-2-ylsulfonyl)amino]acetyl]pentyl]carbamate [Barrett 2007]; N-[(1S)-3-methyl-1-([(1S)-1-methyl-2-oxo-3-[(pyridin-2-ylsulfonyl)amino]propyl]carbamoyl)butyl]-1-benzofuran-2-carboxamide [Barrett 2007]; (1R)-N-(cyanomethyl)-5,5-difluoro-2-[4'-(methylsulfanyl)biphenyl-2-yl]cyclohexanecarboxamide [Robichaud 2007]; (1R,2R)-2-[1-benzyl-5-[4-(methylsulfanyl)phenyl]-1H-1,2,3-triazol-4-yl]-N-(cyanomethyl)-5,5-difluorocyclohexanecarboxamide [Robichaud 2007]; (1R,2R)-N-(cyanomethyl)-2-(4-[4-[(difluoromethyl)sulfanyl]phenyl]pyridin-3-yl)-5,5-difluorocyclohexanecarboxamide [Robichaud 2007]; (1R,2R)-N-(cyanomethyl)-5,5-difluoro-2-[1-methyl-4-[4-(methylsulfanyl)phenyl]-1H-pyrazol-3-yl]cyclohexanecarboxamide [Robichaud 2007]
Inhibitors (-) in Homo sapiens: (1R,2R)-N-(cyanomethyl)-5,5-difluoro-2-[2-methyl-4-[4-(methylsulfanyl)phenyl]-1,3-thiazol-5-yl]cyclohexanecarboxamide [Robichaud 2007]; (1R,2R)-N-(cyanomethyl)-5,5-difluoro-2-[2-[4-(methylsulfanyl)phenyl]pyridin-3-yl]cyclohexanecarboxamide [Robichaud 2007]; (1R,2R)-N-(cyanomethyl)-5,5-difluoro-2-[3-[4-(methylsulfanyl)phenyl]-1-oxidopyridin-4-yl]cyclohexanecarboxamide [Robichaud 2007]; (1R,2R)-N-(cyanomethyl)-5,5-difluoro-2-[3-[4-(methylsulfanyl)phenyl]-2-oxo-1,2-dihydropyridin-4-yl]cyclohexanecarboxamide [Robichaud 2007]; (1R,2R)-N-(cyanomethyl)-5,5-difluoro-2-[3-[4-(methylsulfanyl)phenyl]pyridin-4-yl]cyclohexanecarboxamide [Robichaud 2007]; (1R,2R)-N-(cyanomethyl)-5,5-difluoro-2-[4'-(methylsulfanyl)biphenyl-2-yl]cyclohexanecarboxamide [Robichaud 2007, Black 2010]; (1R,2R)-N-(cyanomethyl)-5,5-difluoro-2-[5-[4-(methylsulfanyl)phenyl]-2-oxo-1,2-dihydropyridin-4-yl]cyclohexanecarboxamide [Robichaud 2007]; methyl N-[(1S)-2,2,2-trifluoro-1-[4'-(methylsulfonyl)biphenyl-4-yl]ethyl]-L-leucyl-L-methioninate [Leger 2007]; N-(cyanomethyl)-N2-[(1S)-2,2,2-trifluoro-1-[4'-(methylsulfonyl)biphenyl-4-yl]ethyl]-L-leucinamide [Leger 2007]; N-[(1S)-1-carbamoyl-3-(methylsulfonyl)propyl]-N2-[(1S)-2,2,2-trifluoro-1-[4'-(methylsulfonyl)biphenyl-4-yl]ethyl]-L-leucinamide [Leger 2007]; N-[(1S)-1-carbamoyl-3-phenylpropyl]-N2-[(1S)-2,2,2-trifluoro-1-[4'-(methylsulfonyl)biphenyl-4-yl]ethyl]-L-leucinamide [Leger 2007]; N-[(1S)-1-cyano-2-phenylethyl]-N2-[(1S)-2,2,2-trifluoro-1-[4'-(methylsulfonyl)biphenyl-4-yl]ethyl]-L-leucinamide [Leger 2007]; N-[(1S)-1-cyano-3-(methylsulfanyl)propyl]-N2-[(1S)-2,2,2-trifluoro-1-[4'-(methylsulfonyl)biphenyl-4-yl]ethyl]-L-leucinamide [Leger 2007]; N-[(1S)-1-cyanoethyl]-N2-[(1S)-2,2,2-trifluoro-1-[4'-(methylsulfonyl)biphenyl-4-yl]ethyl]-L-leucinamide [Leger 2007]; N-[(1S)-1-[2-(methylsulfanyl)ethyl]-2-oxopropyl]-N2-[(1S)-2,2,2-trifluoro-1-[4'-(methylsulfonyl)biphenyl-4-yl]ethyl]-L-leucinamide [Leger 2007]; N-[(1S)-2,2,2-trifluoro-1-[4'-(methylsulfonyl)biphenyl-4-yl]ethyl]-L-leucyl-3-(methylsulfonyl)-L-alaninamide [Leger 2007]; N-[(1S)-2,2,2-trifluoro-1-[4'-(methylsulfonyl)biphenyl-4-yl]ethyl]-L-leucyl-L-alaninamide [Leger 2007]; N-[(1S)-2,2,2-trifluoro-1-[4'-(methylsulfonyl)biphenyl-4-yl]ethyl]-L-leucyl-L-methioninamide (excellent selectivity against the cathepsins B, L and S) [Leger 2007]; N-[(1S)-2,2,2-trifluoro-1-[4'-(methylsulfonyl)biphenyl-4-yl]ethyl]-L-leucyl-L-methionine [Leger 2007]; N-[(1S)-2,2,2-trifluoro-1-[4'-(methylsulfonyl)biphenyl-4-yl]ethyl]-L-leucyl-L-phenylalaninamide (excellent selectivity against the cathepsins B, L and S) [Leger 2007]
Inhibitors (-) in Homo sapiens: N-[(1S)-2,2,2-trifluoro-1-[4'-(methylsulfonyl)biphenyl-4-yl]ethyl]-L-leucyl-N,N-dimethyl-L-methioninamide [Leger 2007]; N-[(1S)-2,2,2-trifluoro-1-[4'-(methylsulfonyl)biphenyl-4-yl]ethyl]-L-leucyl-N-(2,2,2-trifluoroethyl)-L-methioninamide [Leger 2007]; N-[(1S)-2,2,2-trifluoro-1-[4'-(methylsulfonyl)biphenyl-4-yl]ethyl]-L-leucyl-N-(methylsulfonyl)-L-methioninamide [Leger 2007]; N-[(1S)-2,2,2-trifluoro-1-[4'-(methylsulfonyl)biphenyl-4-yl]ethyl]-L-leucyl-N-benzyl-L-methioninamide [Leger 2007]; N-[(1S)-2,2,2-trifluoro-1-[4'-(methylsulfonyl)biphenyl-4-yl]ethyl]-L-leucyl-N-methyl-L-methioninamide [Leger 2007]; N-[(1S)-2,2,2-trifluoro-1-[4'-(methylsulfonyl)biphenyl-4-yl]ethyl]-L-leucyl-S-methyl-L-cysteinamide [Leger 2007]; N-[(1S)-2,2,2-trifluoro-1-[4'-(methylsulfonyl)biphenyl-4-yl]ethyl]-L-leucylglycinamide [Leger 2007]; 2-cyano-4-(cyclohexylamino)-N-(2-phenylethyl)pyrimidine-5-carboxamide [Altmann 2007, Irie 2008b]; 2-cyano-4-(cyclohexylamino)-N-[2-(3-methoxyphenyl)ethyl]pyrimidine-5-carboxamide [Altmann 2007]; 2-cyano-4-(cyclohexylamino)-N-[2-(4-methoxyphenyl)ethyl]pyrimidine-5-carboxamide [Altmann 2007, Teno 2010]; 2-cyano-4-(cyclohexylamino)-N-[2-(4-pyrrolidin-1-ylphenyl)ethyl]pyrimidine-5-carboxamide [Altmann 2007]; 2-cyano-4-(cyclohexylamino)-N-[2-[4-(4-methylpiperazin-1-yl)phenyl]ethyl]pyrimidine-5-carboxamide [Altmann 2007, Teno 2010]; 2-cyano-4-[(2,2-dimethylpropyl)amino]-N-(2-[3-[2-(1H-imidazol-1-yl)ethoxy]-4-methoxyphenyl]ethyl)pyrimidine-5-carboxamide [Altmann 2007]; 2-cyano-4-[(2,2-dimethylpropyl)amino]-N-(2-[3-[2-(1H-imidazol-1-yl)ethoxy]phenyl]ethyl)pyrimidine-5-carboxamide [Altmann 2007]; 2-cyano-4-[(2,2-dimethylpropyl)amino]-N-(2-[4-[(1-methylpiperidin-4-yl)oxy]phenyl]ethyl)pyrimidine-5-carboxamide [Altmann 2007]; 2-cyano-4-[(2,2-dimethylpropyl)amino]-N-(2-[4-[(4-methylpiperazin-1-yl)methyl]phenyl]ethyl)pyrimidine-5-carboxamide [Altmann 2007]; 2-cyano-4-[(2,2-dimethylpropyl)amino]-N-(2-[4-[2-(1H-imidazol-1-yl)ethoxy]phenyl]ethyl)pyrimidine-5-carboxamide [Altmann 2007, Teno 2010]; 2-cyano-4-[(2,2-dimethylpropyl)amino]-N-[2-(3-methoxyphenyl)ethyl]pyrimidine-5-carboxamide [Altmann 2007]; 2-cyano-4-[(2,2-dimethylpropyl)amino]-N-[2-(4-methoxyphenyl)ethyl]pyrimidine-5-carboxamide [Altmann 2007, Teno 2010]; 2-cyano-4-[(2,2-dimethylpropyl)amino]-N-[2-(4-pyrrolidin-1-ylphenyl)ethyl]pyrimidine-5-carboxamide [Altmann 2007]; 2-cyano-4-[(2,2-dimethylpropyl)amino]-N-[2-[3-(4-methylpiperazin-1-yl)phenyl]ethyl]pyrimidine-5-carboxamide [Altmann 2007]
Inhibitors (-) in Homo sapiens: 2-cyano-4-[(2,2-dimethylpropyl)amino]-N-[2-[4-(4-methylpiperazin-1-yl)phenyl]ethyl]pyrimidine-5-carboxamide [Altmann 2007, Teno 2010]; L-873724 (a cathepsin K inhibitor) [Dejica 2008]; CatK-selective inhibitor II (i.e. Boc-Phe-Leu-NHNH-CO-NHNH-Leu-Z) [Yang 2008]; E64d [Yang 2008]; AAE581 [Zhao 2009]; CID444556 [Zhao 2009]; CRA-013783 [Zhao 2009]; L-006235 [Zhao 2009, Black 2010]; MK-0822 [Zhao 2009]; MK-1256 [Zhao 2009, Black 2010]; physiological inhibitors of osteoclast differentiation and activation, such as osteoprotegerin, interleukin-6, INF-gamma, can also directly suppress cathepsin K expression [Zhao 2009]; N-cyano-tetrahydro-pyridazine compounds [Zhao 2009]; SB462595 [Zhao 2009]; 4-[(2,2-dimethylpropyl)(4-iodobenzyl)amino]pyrimidine-2-carbonitrile [Teno 2008a]; 4-[(2,2-dimethylpropyl)amino]-5-(3-[4-[(4-methoxyphenyl)sulfonyl]piperazin-1-yl]prop-1-yn-1-yl)pyrimidine-2-carbonitrile [Teno 2008a]; 4-[(2,2-dimethylpropyl)amino]-5-[3-(pyridin-3-yloxy)prop-1-yn-1-yl]pyrimidine-2-carbonitrile [Teno 2008a]; 4-[(2,2-dimethylpropyl)amino]-5-[3-[4-(4-methylpiperazin-1-yl)phenyl]prop-1-yn-1-yl]pyrimidine-2-carbonitrile [Teno 2008a]; 4-[(2,2-dimethylpropyl)[4-(1H-1,2,4-triazol-1-ylmethyl)benzyl]amino]pyrimidine-2-carbonitrile [Teno 2008a]; 4-[(2,2-dimethylpropyl)[4-(3-piperidin-1-ylprop-1-yn-1-yl)benzyl]amino]pyrimidine-2-carbonitrile [Teno 2008a]; 4-[(2,2-dimethylpropyl)[4-[3-(1H-1,2,4-triazol-1-yl)prop-1-yn-1-yl]benzyl]amino]pyrimidine-2-carbonitrile [Teno 2008a]; 4-[(2,2-dimethylpropyl)[4-[3-(4-methylpiperazin-1-yl)prop-1-yn-1-yl]benzyl]amino]pyrimidine-2-carbonitrile [Teno 2008a]; 4-[benzyl(2,2-dimethylpropyl)amino]pyrimidine-2-carbonitrile [Teno 2008a]; 4-[[4-[3-(1,4'-bipiperidin-1'-yl)prop-1-yn-1-yl]benzyl](2,2-dimethylpropyl)amino]pyrimidine-2-carbonitrile [Teno 2008a]; 4-[[4-[3-(4-acetylpiperazin-1-yl)prop-1-yn-1-yl]benzyl](2,2-dimethylpropyl)amino]pyrimidine-2-carbonitrile [Teno 2008a]; 5-(3-[4-[(3-chloropropyl)sulfonyl]piperazin-1-yl]prop-1-yn-1-yl)-4-[(2,2-dimethylpropyl)amino]pyrimidine-2-carbonitrile [Teno 2008a]; 5-[3-(1,3-dihydro-2H-isoindol-2-yl)prop-1-yn-1-yl]-4-[(2,2-dimethylpropyl)amino]pyrimidine-2-carbonitrile [Teno 2008a]; 5-[3-(3,4-dihydroisoquinolin-2(1H)-yl)prop-1-yn-1-yl]-4-[(2,2-dimethylpropyl)amino]pyrimidine-2-carbonitrile [Teno 2008a]; 5-[3-(4,5-dichloro-1H-imidazol-1-yl)prop-1-yn-1-yl]-4-[(2,2-dimethylpropyl)amino]pyrimidine-2-carbonitrile [Teno 2008a]; structure-based design of diverse pyrimidine-based scaffolds for inhibitor design [Teno 2008a]
Inhibitors (-) in Homo sapiens: (3-[[2-cyano-7-(2-cyclohexylethyl)-7H-pyrrolo[2,3-d]pyrimidin-6-yl]methoxy]phenyl)acetic acid (pyrrolopyrimidine inhibitor by modification of the P3 moieties) [Irie 2008a]; 3-[[2-cyano-7-(2-cyclohexylethyl)-7H-pyrrolo[2,3-d]pyrimidin-6-yl]methoxy]benzamide (pyrrolopyrimidine inhibitor by modification of the P3 moieties) [Irie 2008a]; 4-[[2-cyano-7-(2-cyclohexylethyl)-7H-pyrrolo[2,3-d]pyrimidin-6-yl]methoxy]benzamide (pyrrolopyrimidine inhibitor by modification of the P3 moieties) [Irie 2008a]; 4-[[2-cyano-7-(2-cyclohexylethyl)-7H-pyrrolo[2,3-d]pyrimidin-6-yl]methoxy]benzoic acid (pyrrolopyrimidine inhibitor by modification of the P3 moieties) [Irie 2008a]; 6-(4-chlorobenzyl)-7-(2,2-dimethylpropyl)-7H-pyrrolo[2,3-d]pyrimidine-2-carbonitrile (pyrrolopyrimidine inhibitor by modification of the P2 moieties) [Irie 2008a]; 6-(4-chlorobenzyl)-7-(2-cycloheptylethyl)-7H-pyrrolo[2,3-d]pyrimidine-2-carbonitrile (pyrrolopyrimidine inhibitor by modification of the P2 moieties) [Irie 2008a]; 6-(4-chlorobenzyl)-7-(2-cyclohexylethyl)-7H-pyrrolo[2,3-d]pyrimidine-2-carbonitrile (pyrrolopyrimidine inhibitor by modification of the P2 moieties) [Irie 2008a]; 6-(4-chlorobenzyl)-7-(2-cyclooctylethyl)-7H-pyrrolo[2,3-d]pyrimidine-2-carbonitrile (pyrrolopyrimidine inhibitor by modification of the P2 moieties) [Irie 2008a]; 6-(4-chlorobenzyl)-7-(2-cyclopentylethyl)-7H-pyrrolo[2,3-d]pyrimidine-2-carbonitrile (pyrrolopyrimidine inhibitor by modification of the P2 moieties) [Irie 2008a]; 6-(4-chlorobenzyl)-7-(2-phenylethyl)-7H-pyrrolo[2,3-d]pyrimidine-2-carbonitrile (pyrrolopyrimidine inhibitor by modification of the P2 moieties) [Irie 2008a]; 6-(4-chlorobenzyl)-7-(2-piperidin-1-ylethyl)-7H-pyrrolo[2,3-d]pyrimidine-2-carbonitrile (pyrrolopyrimidine inhibitor by modification of the P2 moieties) [Irie 2008a]; 6-(4-chlorobenzyl)-7-(3,3-dimethylbutyl)-7H-pyrrolo[2,3-d]pyrimidine-2-carbonitrile (pyrrolopyrimidine inhibitor by modification of the P2 moieties) [Irie 2008a]; 6-(4-chlorobenzyl)-7-(3-cyclohexylpropyl)-7H-pyrrolo[2,3-d]pyrimidine-2-carbonitrile (pyrrolopyrimidine inhibitor by modification of the P2 moieties) [Irie 2008a]; 6-(4-chlorobenzyl)-7-(4,4-dimethylpentyl)-7H-pyrrolo[2,3-d]pyrimidine-2-carbonitrile (pyrrolopyrimidine inhibitor by modification of the P2 moieties) [Irie 2008a]; 6-(4-chlorobenzyl)-7-(cyclohexylmethyl)-7H-pyrrolo[2,3-d]pyrimidine-2-carbonitrile (pyrrolopyrimidine inhibitor by modification of the P2 moieties) [Irie 2008a]; 6-(4-chlorobenzyl)-7-[2-(3-chlorophenyl)ethyl]-7H-pyrrolo[2,3-d]pyrimidine-2-carbonitrile (pyrrolopyrimidine inhibitor by modification of the P2 moieties) [Irie 2008a]
Inhibitors (-) in Homo sapiens: 6-(4-chlorobenzyl)-7-[2-(4-chlorophenyl)ethyl]-7H-pyrrolo[2,3-d]pyrimidine-2-carbonitrile (pyrrolopyrimidine inhibitor by modification of the P2 moieties) [Irie 2008a]; 6-[[4-(1-acetyl-1,2,3,6-tetrahydropyridin-4-yl)phenoxy]methyl]-7-(2-cyclohexylethyl)-7H-pyrrolo[2,3-d]pyrimidine-2-carbonitrile (pyrrolopyrimidine inhibitor by modification of the P3 moieties) [Irie 2008a]; 6-[[4-(1-acetylpiperidin-4-yl)phenoxy]methyl]-7-(2-cyclohexylethyl)-7H-pyrrolo[2,3-d]pyrimidine-2-carbonitrile (pyrrolopyrimidine inhibitor by modification of the P3 moieties) [Irie 2008a]; 6-[[4-(4-acetylpiperazin-1-yl)phenoxy]methyl]-7-(2-cyclohexylethyl)-7H-pyrrolo[2,3-d]pyrimidine-2-carbonitrile (pyrrolopyrimidine inhibitor by modification of the P3 moieties) [Irie 2008a]; 7-(2-cyclohexylethyl)-6-(4-methoxybenzyl)-7H-pyrrolo[2,3-d]pyrimidine-2-carbonitrile (pyrrolopyrimidine inhibitor by modification of the P3 moieties) [Irie 2008a]; 7-(2-cyclohexylethyl)-6-(phenoxymethyl)-7H-pyrrolo[2,3-d]pyrimidine-2-carbonitrile (pyrrolopyrimidine inhibitor by modification of the P3 moieties) [Irie 2008a]; 7-(2-cyclohexylethyl)-6-[(phenylamino)methyl]-7H-pyrrolo[2,3-d]pyrimidine-2-carbonitrile (pyrrolopyrimidine inhibitor by modification of the P3 moieties) [Irie 2008a]; 7-(2-cyclohexylethyl)-6-[(pyridin-2-yloxy)methyl]-7H-pyrrolo[2,3-d]pyrimidine-2-carbonitrile (pyrrolopyrimidine inhibitor by modification of the P3 moieties) [Irie 2008a]; 7-(2-cyclohexylethyl)-6-[(pyridin-2-ylsulfanyl)methyl]-7H-pyrrolo[2,3-d]pyrimidine-2-carbonitrile (pyrrolopyrimidine inhibitor by modification of the P3 moieties) [Irie 2008a]; 7-(2-cyclohexylethyl)-6-[[methyl(phenyl)amino]methyl]-7H-pyrrolo[2,3-d]pyrimidine-2-carbonitrile (pyrrolopyrimidine inhibitor by modification of the P3 moieties) [Irie 2008a]; N-(4-[[2-cyano-7-(2-cyclohexylethyl)-7H-pyrrolo[2,3-d]pyrimidin-6-yl]methoxy]phenyl)acetamide (pyrrolopyrimidine inhibitor by modification of the P3 moieties) [Irie 2008a]; N-(4-[[2-cyano-7-(2-cyclohexylethyl)-7H-pyrrolo[2,3-d]pyrimidin-6-yl]methoxy]phenyl)propanamide (pyrrolopyrimidine inhibitor by modification of the P3 moieties) [Irie 2008a]; 1-(3-chlorophenyl)-3-[1-[(2-cyanotetrahydropyridazin-1(2H)-yl)carbonyl]-2-methylpropyl]urea [Kim 2008a]; 1-(4-chlorophenyl)-3-[1-[(2-cyanotetrahydropyridazin-1(2H)-yl)carbonyl]-2-methylpropyl]urea [Kim 2008a]; 1-(4-cyanophenyl)-3-[1-[(2-cyanotetrahydropyridazin-1(2H)-yl)carbonyl]-2-methylpropyl]urea [Kim 2008a]; 1-[1-[(2-cyanotetrahydropyridazin-1(2H)-yl)carbonyl]-2-methylpropyl]-3-(3-methylphenyl)urea [Kim 2008a]
Inhibitors (-) in Homo sapiens: 1-[1-[(2-cyanotetrahydropyridazin-1(2H)-yl)carbonyl]-2-methylpropyl]-3-phenylurea [Kim 2008a]; 1-[1-[(2-cyanotetrahydropyridazin-1(2H)-yl)carbonyl]-2-methylpropyl]-3-[3-(trifluoromethyl)phenyl]urea [Kim 2008a]; inhibitory activities of N-cyano-tetrahydro-pyridazine derivatives, docking studies, overview [Kim 2008a]; tert-butyl ([1-[(2-cyanotetrahydropyridazin-1(2H)-yl)carbonyl]-2-methylpropyl]carbamoyl)carbamate [Kim 2008a]; [1-(2-cyano-tetrahydro-pyridazine-1-carbonyl)-2-methyl-propyl]-carbamic acid benzyl ester (inhibits the bone resorptive activity of mature osteoclasts, structure and interaction pattern with cathepsin K, overview) [Kim 2008a]; 2-cyano-4-(cyclohexylmethoxy)-N-(2-phenylethyl)pyrimidine-5-carboxamide [Irie 2008b]; 2-cyano-4-[(cyclohexylmethyl)(methyl)amino]-N-(2-phenylethyl)pyrimidine-5-carboxamide [Irie 2008b]; 2-cyano-4-[(cyclohexylmethyl)amino]-N-(2-phenylethyl)pyrimidine-5-carboxamide [Irie 2008b]; 2-cyano-4-[2-(1-methylpiperidin-4-yl)ethoxy]-N-(2-phenylethyl)-6-[(spiro[2.5]oct-6-ylmethyl)amino]pyrimidine-5-carboxamide [Irie 2008b]; 2-cyano-4-[[(4,4-difluorocyclohexyl)methyl]amino]-N-(2-phenylethyl)pyrimidine-5-carboxamide [Irie 2008b]; 2-cyano-4-[[(4,4-dimethylcyclohexyl)methyl]amino]-N-(2-phenylethyl)pyrimidine-5-carboxamide [Irie 2008b]; 2-cyano-N-(1-methyl-4-phenylpiperidin-4-yl)-4-[(spiro[2.5]oct-6-ylmethyl)amino]pyrimidine-5-carboxamide [Irie 2008b]; 2-cyano-N-(2-phenylethyl)-4-[(spiro[2.5]oct-6-ylmethyl)amino]pyrimidine-5-carboxamide [Irie 2008b]; 2-cyano-N-(4,5-dimethoxybiphenyl-2-yl)-4-[(spiro[2.5]oct-6-ylmethyl)amino]pyrimidine-5-carboxamide [Irie 2008b]; 2-cyano-N-methyl-4-[2-(1-methylpiperidin-4-yl)ethoxy]-6-[(spiro[2.5]oct-6-ylmethyl)amino]pyrimidine-5-carboxamide [Irie 2008b]; 2-cyano-N-[(1-methyl-4-phenylpiperidin-4-yl)methyl]-4-[(spiro[2.5]oct-6-ylmethyl)amino]pyrimidine-5-carboxamide [Irie 2008b]; 2-cyano-N-[(1R)-2-pyridin-2-yl-1-(pyrrolidin-1-ylmethyl)ethyl]-4-[(spiro[2.5]oct-6-ylmethyl)amino]pyrimidine-5-carboxamide [Irie 2008b]; 2-cyano-N-[5-[(1-methylpiperidin-4-yl)oxy]biphenyl-2-yl]-4-[(spiro[2.5]oct-6-ylmethyl)amino]pyrimidine-5-carboxamide [Irie 2008b]; 4-[2-(1-methylpiperidin-4-yl)ethoxy]-6-[(spiro[2.5]oct-6-ylmethyl)amino]pyrimidine-2-carbonitrile [Irie 2008b]; 5-bromo-4-[2-(1-methylpiperidin-4-yl)ethoxy]-6-[(spiro[2.5]oct-6-ylmethyl)amino]pyrimidine-2-carbonitrile [Irie 2008b]; N-(4-benzyl-1-methylpiperidin-4-yl)-2-cyano-4-[(spiro[2.5]oct-6-ylmethyl)amino]pyrimidine-5-carboxamide [Irie 2008b]
Inhibitors (-) in Homo sapiens: N-benzyl-2-cyano-4-[(1-methylpiperidin-4-yl)methoxy]-6-[(spiro[2.5]oct-6-ylmethyl)amino]pyrimidine-5-carboxamide [Irie 2008b]; N-benzyl-2-cyano-4-[(1-methylpiperidin-4-yl)oxy]-6-[(spiro[2.5]oct-6-ylmethyl)amino]pyrimidine-5-carboxamide [Irie 2008b]; N-benzyl-2-cyano-4-[2-(1-methylpiperidin-4-yl)ethoxy]-6-[(spiro[2.5]oct-6-ylmethyl)amino]pyrimidine-5-carboxamide [Irie 2008b]; N-[(1R)-1-benzyl-2-pyrrolidin-1-ylethyl]-2-cyano-4-[(spiro[2.5]oct-6-ylmethyl)amino]pyrimidine-5-carboxamide [Irie 2008b]; N-[(1R)-1-benzyl-2-pyrrolidin-1-ylpropyl]-2-cyano-4-[(spiro[2.5]oct-6-ylmethyl)amino]pyrimidine-5-carboxamide [Irie 2008b]; N-[(1S)-1-benzyl-2-pyrrolidin-1-ylethyl]-2-cyano-4-[(spiro[2.5]oct-6-ylmethyl)amino]pyrimidine-5-carboxamide [Irie 2008b]; balicatib (shows no selectivity in cell-based assays over cathepsins B, L, and S) [Gauthier 2008]; L-006235 (shows no selectivity in cell-based assays over cathepsins B, L, and S) [Gauthier 2008]; L-873724 (highly selective for cathespin K over other cathepsins, metabolization, overview) [Gauthier 2008]; odanacatib (i.e. MK-0822, a selective cathepsin K inhibitor) [Gauthier 2008]; relacatib (a Cat K inhibitor in clinical development) [Gauthier 2008]; 4-(4-acetylpiperazin-1-yl)-5-amino-6-[(2-methylpropyl)amino]pyrimidine-2-carbonitrile [Morley 2009]; 5-amino-4-(3-hydroxyazetidin-1-yl)-6-[(2-methylpropyl)amino]pyrimidine-2-carbonitrile [Morley 2009]; 5-amino-4-(bicyclo[2.2.1]hept-2-ylamino)-6-morpholin-4-ylpyrimidine-2-carbonitrile [Morley 2009]; 5-amino-4-(cyclohexylamino)-6-morpholin-4-ylpyrimidine-2-carbonitrile [Morley 2009]; 5-amino-4-(cyclopentylamino)-6-morpholin-4-ylpyrimidine-2-carbonitrile [Morley 2009]; 5-amino-4-morpholin-4-yl-6-(phenylamino)pyrimidine-2-carbonitrile [Morley 2009]; 5-amino-4-morpholin-4-yl-6-(tetrahydrofuran-3-ylamino)pyrimidine-2-carbonitrile [Morley 2009]; 5-amino-4-morpholin-4-yl-6-piperidin-1-ylpyrimidine-2-carbonitrile [Morley 2009]; 5-amino-4-morpholin-4-yl-6-pyrrolidin-1-ylpyrimidine-2-carbonitrile [Morley 2009]; 5-amino-4-[(1,1-dioxidotetrahydrothiophen-3-yl)amino]-6-[(2-methylpropyl)amino]pyrimidine-2-carbonitrile [Morley 2009]; 5-amino-4-[(1-methylethyl)amino]-6-morpholin-4-ylpyrimidine-2-carbonitrile [Morley 2009]; 5-amino-4-[(1-methylpropyl)amino]-6-morpholin-4-ylpyrimidine-2-carbonitrile [Morley 2009]; 5-amino-4-[(2,2-dimethylpropyl)amino]-6-morpholin-4-ylpyrimidine-2-carbonitrile [Morley 2009]; 5-amino-4-[(2-methoxyethyl)amino]-6-[(2-methylpropyl)amino]pyrimidine-2-carbonitrile [Morley 2009]
Inhibitors (-) in Homo sapiens: 5-amino-4-[(2-methylpropyl)amino]-6-morpholin-4-ylpyrimidine-2-carbonitrile [Morley 2009]; 5-amino-4-[(2-methylpropyl)amino]-6-piperazin-1-ylpyrimidine-2-carbonitrile [Morley 2009]; 5-amino-4-[(2-methylpropyl)amino]-6-[(tetrazolidin-5-ylmethyl)amino]pyrimidine-2-carbonitrile [Morley 2009]; (2R)-4-fluoro-4-methyl-N-(3-oxo-1-(pyridin-2-ylsulfonyl)azepan-4-yl)-2-((R)-2,2,2-trifluoro-1-(4'-(methylsulfonyl)biphenyl-4-yl)ethylamino)pentanamide [Boyd 2009]; (2S)-4-fluoro-4-methyl-N-(1-(2-(methylsulfonyl)phenyl)-3-oxopiperidin-4-yl)-2-((S)-2,2,2-trifluoro-1-(4'-(methylsulfonyl)biphenyl-4-yl)ethylamino)pentanamide [Boyd 2009]; (2S)-4-fluoro-4-methyl-N-(1-(methylsulfonyl)-3-oxoazepan-4-yl)-2-((S)-2,2,2-trifluoro-1-(4'-(methylsulfonyl)biphenyl-4-yl)ethylamino)pentanamide [Boyd 2009]; (2S)-4-fluoro-4-methyl-N-(1-(methylsulfonyl)-4-oxopyrrolidin-3-yl)-2-((S)-2,2,2-trifluoro-1-(4'-(methylsulfonyl)biphenyl-4-yl)ethylamino)pentanamide [Boyd 2009]; (2S)-4-fluoro-4-methyl-N-(3-oxo-1-(pyridin-2-ylsulfonyl)azepan-4-yl)-2-((S)-2,2,2-trifluoro-1-(4'-(methylsulfonyl)biphenyl-4-yl)ethylamino)pentanamide (racemate) [Boyd 2009]; (2S)-4-fluoro-4-methyl-N-(3-oxo-1-(pyridin-2-ylsulfonyl)piperidin-4-yl)-2-((S)-2,2,2-trifluoro-1-(4'-(methylsulfonyl)biphenyl-4-yl)ethylamino)pentanamide [Boyd 2009]; (2S)-4-fluoro-4-methyl-N-(3-oxo-1-phenylpiperidin-4-yl)-2-((S)-2,2,2-trifluoro-1-(4'-(methylsulfonyl)biphenyl-4-yl)ethylamino)pentanamide [Boyd 2009]; (2S)-4-fluoro-4-methyl-N-(3-oxoazepan-4-yl)-2-((S)-2,2,2-trifluoro-1-(4'-(methylsulfonyl)biphenyl-4-yl)ethylamino)pentanamide [Boyd 2009]; (2S)-4-fluoro-4-methyl-N-(4-oxo-1-(pyridin-2-ylsulfonyl)pyrrolidin-3-yl)-2-((S)-2,2,2-trifluoro-1-(4'-(methylsulfonyl)biphenyl-4-yl)ethylamino)pentanamide [Boyd 2009]; (2S)-4-fluoro-4-methyl-N-(4-oxopyrrolidin-3-yl)-2-((S)-2,2,2-trifluoro-1-(4'-(methylsulfonyl)biphenyl-4-yl)ethylamino)pentanamide [Boyd 2009]; (2S)-N-(1-(benzylsulfonyl)-3-oxoazepan-4-yl)-4-fluoro-4-methyl-2-((S)-2,2,2-trifluoro-1-(4'-(methylsulfonyl)biphenyl-4-yl)ethylamino)pentanamide [Boyd 2009]; (2S)-N-(1-acetyl-4-oxopyrrolidin-3-yl)-4-fluoro-4-methyl-2-((S)-2,2,2-trifluoro-1-(4'-(methylsulfonyl)biphenyl-4-yl)ethylamino)pentanamide [Boyd 2009]; (2S)-N-(1-benzoyl-4-oxopyrrolidin-3-yl)-4-fluoro-4-methyl-2-((S)-2,2,2-trifluoro-1-(4'-(methylsulfonyl)biphenyl-4-yl)ethylamino)pentanamide [Boyd 2009]; (S)-N-(1-cyanocyclopropyl)-4-fluoro-4-methyl-2-((S)-2,2,2-trifluoro-1-(4'-(methylsulfonyl)biphenyl-4-yl)ethylamino)pentanamide [Boyd 2009]
Inhibitors (-) in Homo sapiens: 2-(4-((S)-4-fluoro-4-methyl-2-((S)-2,2,2-trifluoro-1-(4'-(methylsulfonyl)biphenyl-4-yl)ethylamino)pentanamido)-3-oxoazepan-1-ylsulfonyl)pyridine 1-oxide [Boyd 2009]; 3-((S)-4-fluoro-4-methyl-2-((S)-2,2,2-trifluoro-1-(4'-(methylsulfonyl)biphenyl-4-yl)ethylamino)pentanamido)-2-oxopropylcarbamate [Boyd 2009]; 3-((S)-4-fluoro-4-methyl-2-((S)-2,2,2-trifluoro-1-(4'-(methylsulfonyl)biphenyl-4-yl)ethylamino)pentanamido)-4-oxo-N-(phenylsulfonyl)pyrrolidine-1-carboxamide [Boyd 2009]; 3-((S)-4-fluoro-4-methyl-2-((S)-2,2,2-trifluoro-1-(4'-(methylsulfonyl)biphenyl-4-yl)ethylamino)pentanamido)-4-oxo-N-phenylpyrrolidine-1-carboxamide [Boyd 2009]; 3-((S)-4-fluoro-4-methyl-2-((S)-2,2,2-trifluoro-1-(4'-(methylsulfonyl)biphenyl-4-yl)ethylamino)pentanamido)-4-oxopyrrolidine-1-carboxamide [Boyd 2009]; ethyl 3-((S)-4-fluoro-4-methyl-2-((S)-2,2,2-trifluoro-1-(4'-(methylsulfonyl)biphenyl-4-yl)ethylamino)pentanamido)-4-oxopyrrolidine-1-carboxylate [Boyd 2009]; ethyl 4-((S)-4-fluoro-4-methyl-2-((S)-2,2,2-trifluoro-1-(4'-(methylsulfonyl)biphenyl-4-yl)ethylamino)pentanamido)-3-oxoazepane-1-carboxylate [Boyd 2009]; ethyl 4-((S)-4-fluoro-4-methyl-2-((S)-2,2,2-trifluoro-1-(4'-(methylsulfonyl)biphenyl-4-yl)ethylamino)pentanamido)-3-oxopiperidine-1-carboxylate [Boyd 2009]; methyl 3-((S)-4-fluoro-4-methyl-2-((S)-2,2,2-trifluoro-1-(4'-(methylsulfonyl)biphenyl-4-yl)ethylamino)pentanamido)-4-oxopyrrolidine-1-carboxylate [Boyd 2009]; inhibitor development and structure-activity relationships, overview [Boyd 2009]; N-((S)-4-methyl-1-oxo-1-((S)-3-oxo-1-(pyridin-2-ylsulfonyl)azepan-4-ylamino)pentan-2-yl)benzofuran-2-carboxamide [Boyd 2009]; N-benzyl-3-((S)-4-fluoro-4-methyl-2-((S)-2,2,2-trifluoro-1-(4'-(methylsulfonyl)biphenyl-4-yl)ethylamino)pentanamido)-4-oxopyrrolidine-1-carboxamide [Boyd 2009]; odanacatib 1 (i.e. MK-0822, a reversible, non-basic, potent and selective Cat K inhibitor. The nitrile forms a hydrogen bond-stabilized thioimidate intermediate with Cys25. The leucine moiety interacts with the hydrophobic S2 subsite and the biphenyl moiety with the S3 subsite, and the hydrogen bond of the trifluroethylamine amide isostere interact with Gly66. Furthermore, odanacatib does not interact with the prime side of Cat K, binding structure, overview) [Boyd 2009]; tert-butyl 3-((S)-4-fluoro-4-methyl-2-((S)-2,2,2-trifluoro-1-(4'-(methylsulfonyl)biphenyl-4-yl)ethylamino)pentanamido)-4-oxopyrrolidine-1-carboxylate [Boyd 2009]; 1,4-anhydro-3,5,6-trideoxy-3-([(2S)-3-(1-methylcyclopentyl)-2-[([2-methyl-4-[(methylsulfonyl)amino]phenyl]carbonyl)amino]propanoyl]amino)-L-glycero-hex-2-ulose [Ayesa 2009]

References:
[Palmer 2006] Palmer, J.T.; Hirschbein, B.L.; Cheung, H.; McCarter, J.; Janc, J.W.; Yu, Z.W.; Wesolowski, G. Keto-1,3,4-oxadiazoles as cathepsin K inhibitors (2006), Bioorg. Med. Chem. Lett., 16, 2909-2914.
[Setti 2006] Setti, E.L.; Venkatraman, S.; Palmer, J.T.; Xie, X.; Cheung, H.; Yu, W.; Wesolowski, G.; Robichaud, J. Design and synthesis of tetracyclic nonpeptidic biaryl nitrile inhibitors of cathepsin K (2006), Bioorg. Med. Chem. Lett., 16, 4296-4299.
[Adkison 2006] Adkison, K.K.; Barrett, D.G.; Deaton, D.N.; Gampe, R.T.; Hassell, A.M.; Long, S.T.; McFadyen, R.B.; Miller, A.B.; Miller, L.R.; Payne, J.A.; Shewchuk, L.M.; Wells-Knecht, K.J.; Willard, D.H.; Wright, L.L. Semicarbazone-based inhibitors of cathepsin K, are they prodrugs for aldehyde inhibitors? (2006), Bioorg. Med. Chem. Lett., 16, 978-983.
[Barrett 2007] Barrett, D.G.; Catalano, J.G.; Deaton, D.N.; Long, S.T.; McFadyen, R.B.; Miller, A.B.; Miller, L.R.; Samano, V.; Tavares, F.X.; Wells-Knecht, K.J.; Wright, L.L.; Zhou, H.Q. Acyclic, orally bioavailable ketone-based cathepsin K inhibitors (2007), Bioorg. Med. Chem. Lett., 17, 22-27.
[Robichaud 2007] Robichaud, J.; Bayly, C.I.; Black, W.C.; Desmarais, S.; Leger, S.; Masse, F.; McKay, D.J.; Oballa, R.M.; Paquet, J.; Percival, M.D.; Truchon, J.F.; Wesolowski, G.; Crane, S.N. Beta-substituted cyclohexanecarboxamide cathepsin K inhibitors: modification of the 1,2-disubstituted aromatic core (2007), Bioorg. Med. Chem. Lett., 17, 3146-3151.
[Leger 2007] Leger, S.; Bayly, C.I.; Black, W.C.; Desmarais, S.; Falgueyret, J.P.; Masse, F.; Percival, M.D.; Truchon, J.F. Primary amides as selective inhibitors of cathepsin K (2007), Bioorg. Med. Chem. Lett., 17, 4328-4332.
[Altmann 2007] Altmann, E.; Aichholz, R.; Betschart, C.; Buhl, T.; Green, J.; Irie, O.; Teno, N.; Lattmann, R.; Tintelnot-Blomley, M.; Missbach, M. 2-Cyano-pyrimidines: a new chemotype for inhibitors of the cysteine protease cathepsin K (2007), J. Med. Chem., 50, 591-594.
[Dejica 2008] Dejica, V.M.; Mort, J.S.; Laverty, S.; Percival, M.D.; Antoniou, J.; Zukor, D.J.; Poole, A.R. Cleavage of type II collagen by cathepsin K in human osteoarthritic cartilage (2008), Am. J. Pathol., 173, 161-169.
[Yang 2008] Yang, M.; Sun, J.; Zhang, T.; Liu, J.; Zhang, J.; Shi, M.A.; Darakhshan, F.; Guerre-Millo, M.; Clement, K.; Gelb, B.D.; Dolgnov, G.; Shi, G.P. Deficiency and inhibition of cathepsin K reduce body weight gain and increase glucose metabolism in mice (2008), Arterioscler. Thromb. Vasc. Biol., 28, 2202-2208.
[Zhao 2009] Zhao, Q.; Jia, Y.; Xiao, Y. Cathepsin K: a therapeutic target for bone diseases (2009), Biochem. Biophys. Res. Commun., 380, 721-723.
[Teno 2008a] Teno, N.; Irie, O.; Miyake, T.; Gohda, K.; Horiuchi, M.; Tada, S.; Nonomura, K.; Kometani, M.; Iwasaki, G.; Betschart, C. New chemotypes for cathepsin K inhibitors (2008), Bioorg. Med. Chem. Lett., 18, 2599-2603.
[Irie 2008a] Irie, O.; Ehara, T.; Iwasaki, A.; Yokokawa, F.; Sakaki, J.; Hirao, H.; Kanazawa, T.; Teno, N.; Horiuchi, M.; Umemura, I.; Gunji, H.; Masuya, K.; Hitomi, Y.; Iwasaki, G.; Nonomura, K.; Tanabe, K.; Fukaya, H.; Kosaka, T.; Snell, C.R.; Hallett, A. Discovery of selective and nonpeptidic cathepsin S inhibitors (2008), Bioorg. Med. Chem. Lett., 18, 3959-3962.
[Kim 2008a] Kim, S.H.; Jhon, D.J.; Song, J.H.; No, J.S.; Kang, N.S. Effect of novel N-cyano-tetrahydro-pyridazine compounds, a class of cathepsin K inhibitors, on the bone resorptive activity of mature osteoclasts (2008), Bioorg. Med. Chem. Lett., 18, 3988-3991.
[Irie 2008b] Irie, O.; Yokokawa, F.; Ehara, T.; Iwasaki, A.; Iwaki, Y.; Hitomi, Y.; Konishi, K.; Kishida, M.; Toyao, A.; Masuya, K.; Gunji, H.; Sakaki, J.; Iwasaki, G.; Hirao, H.; Kanazawa, T.; Tanabe, K.; Kosaka, T.; Hart, T.W.; Hallett, A. 4-Amino-2-cyanopyrimidines: novel scaffold for nonpeptidic cathepsin S inhibitors (2008), Bioorg. Med. Chem. Lett., 18, 4642-4646.
[Gauthier 2008] Gauthier, J.Y.; Chauret, N.; Cromlish, W.; Desmarais, S.; Duong, l.e..T.; Falgueyret, J.P.; Kimmel, D.B.; Lamontagne, S.; Leger, S.; LeRiche, T.; Li, C.S.; Masse, F.; McKay, D.J.; Nicoll-Griffith, D.A.; Oballa, R.M.; Palmer, J.T.; Percival, M.D.; Riendeau, D.; Robichaud, J.; Rodan, G.A.; Rodan, S.B.; Seto, C. The discovery of odanacatib (MK-0822), a selective inhibitor of cathepsin K (2008), Bioorg. Med. Chem. Lett., 18, 923-928.
[Morley 2009] Morley, A.D.; Kenny, P.W.; Burton, B.; Heald, R.A.; Macfaul, P.A.; Mullett, J.; Page, K.; Porres, S.S.; Ribeiro, L.R.; Smith, P.; Ward, S.; Wilkinson, T.J. 5-Aminopyrimidin-2-ylnitriles as cathepsin K inhibitors (2009), Bioorg. Med. Chem. Lett., 19, 1658-1661.
[Boyd 2009] Boyd, M.J.; Crane, S.N.; Robichaud, J.; Scheigetz, J.; Black, W.C.; Chauret, N.; Wang, Q.; Masse, F.; Oballa, R.M. Investigation of ketone warheads as alternatives to the nitrile for preparation of potent and selective cathepsin K inhibitors (2009), Bioorg. Med. Chem. Lett., 19, 675-679.
[Ayesa 2009] Ayesa, S.; Lindquist, C.; Agback, T.; Benkestock, K.; Classon, B.; Henderson, I.; Hewitt, E.; Jansson, K.; Kallin, A.; Sheppard, D.; Samuelsson, B. Solid-phase parallel synthesis and SAR of 4-amidofuran-3-one inhibitors of cathepsin S: effect of sulfonamides P3 substituents on potency and selectivity (2009), Bioorg. Med. Chem., 17, 1307-1324.
[Black 2010] Black, W.C. Peptidomimetic inhibitors of cathepsin K (2010), Curr. Top. Med. Chem., 10, 745-751.
[Teno 2010] Teno, N.; Masuya, K. Orally bioavailable cathepsin K inhibitors with pyrrolopyrimidine scaffold (2010), Curr. Top. Med. Chem., 10, 752-766.